A KEGG ortholog group

Functional classification
* KEGG Orthology (KO) > Brite Hierarchies > Protein families: signaling and cellular processes > Secretion system
* Secretion system > Type III secretion system > Type III secretion related proteins

This ortholog is type III secretion protein E.
KEGG ortholog K04050
Symbol: yscE, sctE

Genes in model organisms
* Pseudomonas aeruginosa PAO1: pscE

Cross-references
* TC: 3.A.6.1

References
* Michiels T et al. Analysis of virC, an operon involved in the secretion of Yop proteins by Yersinia enterocolitica. J Bacteriol 173:4994-5009 (1991) PMID:1860816
